One subsystem of Human-GEM, a genome-scale metabolic model of Homo sapiens: 4012 reactions and 533 genes (part 11 of 22).

reaction | equation | compartment | EC | gene rule | PMID
transport of (7Z)-tetradecenoic acid (extracellular to cytosol) | (7Z)-tetradecenoic acid [extracellular] => (7Z)-tetradecenoic acid [cytosol] | several | - | SLC27A6 or FABP3 or SLC27A1 or CD36 or SLC27A3 or FABP2 or FABP1 or FABP7 or FABP5 or SLC27A4 or FABP6 or FABP4 or FABP12 or FABP9 | -
transport of (7Z)-tetradecenoic acid (cytosol to extracellular) | (7Z)-tetradecenoic acid [cytosol] + ATP [cytosol] + H2O [cytosol] => (7Z)-tetradecenoic acid [extracellular] + ADP [cytosol] + H+ [cytosol] + Pi [cytosol] | several | - | ABCA1 | -
transport of (9E)-tetradecenoic acid (extracellular to cytosol) | (9E)-tetradecenoic acid [extracellular] => (9E)-tetradecenoic acid [cytosol] | several | - | SLC27A6 or FABP3 or SLC27A1 or CD36 or SLC27A3 or FABP2 or FABP1 or FABP7 or FABP5 or SLC27A4 or FABP6 or FABP4 or FABP12 or FABP9 | -
transport of (9E)-tetradecenoic acid (cytosol to extracellular) | (9E)-tetradecenoic acid [cytosol] + ATP [cytosol] + H2O [cytosol] => (9E)-tetradecenoic acid [extracellular] + ADP [cytosol] + H+ [cytosol] + Pi [cytosol] | several | - | ABCA1 | -
transport of (9Z,12Z,15Z,18Z)-TTA (extracellular to cytosol) | (9Z,12Z,15Z,18Z)-TTA [extracellular] => (9Z,12Z,15Z,18Z)-TTA [cytosol] | several | - | SLC27A6 or FABP3 or SLC27A1 or CD36 or SLC27A3 or FABP2 or FABP1 or FABP7 or FABP5 or SLC27A4 or FABP6 or FABP4 or FABP12 or FABP9 | -
transport of (9Z,12Z,15Z,18Z)-TTA (cytosol to extracellular) | (9Z,12Z,15Z,18Z)-TTA [cytosol] + ATP [cytosol] + H2O [cytosol] => (9Z,12Z,15Z,18Z)-TTA [extracellular] + ADP [cytosol] + H+ [cytosol] + Pi [cytosol] | several | - | ABCA1 | -
transport of (9Z,12Z,15Z,18Z,21Z)-TPA (extracellular to cytosol) | (9Z,12Z,15Z,18Z,21Z)-TPA [extracellular] => (9Z,12Z,15Z,18Z,21Z)-TPA [cytosol] | several | - | SLC27A6 or FABP3 or SLC27A1 or CD36 or SLC27A3 or FABP2 or FABP1 or FABP7 or FABP5 or SLC27A4 or FABP6 or FABP4 or FABP12 or FABP9 | -
transport of (9Z,12Z,15Z,18Z,21Z)-TPA (cytosol to extracellular) | (9Z,12Z,15Z,18Z,21Z)-TPA [cytosol] + ATP [cytosol] + H2O [cytosol] => (9Z,12Z,15Z,18Z,21Z)-TPA [extracellular] + ADP [cytosol] + H+ [cytosol] + Pi [cytosol] | several | - | ABCA1 | -
transport of 10,13,16,19-docosatetraenoic acid (extracellular to cytosol) | 10,13,16,19-docosatetraenoic acid [extracellular] => 10,13,16,19-docosatetraenoic acid [cytosol] | several | - | SLC27A6 or FABP3 or SLC27A1 or CD36 or SLC27A3 or FABP2 or FABP1 or FABP7 or FABP5 or SLC27A4 or FABP6 or FABP4 or FABP12 or FABP9 | -
transport of 10,13,16,19-docosatetraenoic acid (cytosol to extracellular) | 10,13,16,19-docosatetraenoic acid [cytosol] + ATP [cytosol] + H2O [cytosol] => 10,13,16,19-docosatetraenoic acid [extracellular] + ADP [cytosol] + H+ [cytosol] + Pi [cytosol] | several | - | - | -
transport of (10Z,13Z,16Z)-docosatrienoic acid (extracellular to cytosol) | (10Z,13Z,16Z)-docosatrienoic acid [extracellular] => (10Z,13Z,16Z)-docosatrienoic acid [cytosol] | several | - | SLC27A6 or FABP3 or SLC27A1 or CD36 or SLC27A3 or FABP2 or FABP1 or FABP7 or FABP5 or SLC27A4 or FABP6 or FABP4 or FABP12 or FABP9 | -
transport of (10Z,13Z,16Z)-docosatrienoic acid (cytosol to extracellular) | (10Z,13Z,16Z)-docosatrienoic acid [cytosol] + ATP [cytosol] + H2O [cytosol] => (10Z,13Z,16Z)-docosatrienoic acid [extracellular] + ADP [cytosol] + H+ [cytosol] + Pi [cytosol] | several | - | ABCA1 | -
transport of 12,15,18,21-tetracosatetraenoic acid (extracellular to cytosol) | 12,15,18,21-tetracosatetraenoic acid [extracellular] => 12,15,18,21-tetracosatetraenoic acid [cytosol] | several | - | SLC27A6 or FABP3 or SLC27A1 or CD36 or SLC27A3 or FABP2 or FABP1 or FABP7 or FABP5 or SLC27A4 or FABP6 or FABP4 or FABP12 or FABP9 | -
transport of 12,15,18,21-tetracosatetraenoic acid (cytosol to extracellular) | 12,15,18,21-tetracosatetraenoic acid [cytosol] + ATP [cytosol] + H2O [cytosol] => 12,15,18,21-tetracosatetraenoic acid [extracellular] + ADP [cytosol] + H+ [cytosol] + Pi [cytosol] | several | - | ABCA1 | -
transport of 13,16,19-docosatrienoic acid (extracellular to cytosol) | 13,16,19-docosatrienoic acid [extracellular] => 13,16,19-docosatrienoic acid [cytosol] | several | - | SLC27A6 or FABP3 or SLC27A1 or CD36 or SLC27A3 or FABP2 or FABP1 or FABP7 or FABP5 or SLC27A4 or FABP6 or FABP4 or FABP12 or FABP9 | -
transport of 13,16,19-docosatrienoic acid (cytosol to extracellular) | 13,16,19-docosatrienoic acid [cytosol] + ATP [cytosol] + H2O [cytosol] => 13,16,19-docosatrienoic acid [extracellular] + ADP [cytosol] + H+ [cytosol] + Pi [cytosol] | several | - | ABCA1 | -
transport of 7-palmitoleic acid (extracellular to cytosol) | 7-palmitoleic acid [extracellular] => 7-palmitoleic acid [cytosol] | several | - | SLC27A6 or FABP3 or SLC27A1 or CD36 or SLC27A3 or FABP2 or FABP1 or FABP7 or FABP5 or SLC27A4 or FABP6 or FABP4 or FABP12 or FABP9 | -
transport of 7-palmitoleic acid (cytosol to extracellular) | 7-palmitoleic acid [cytosol] + ATP [cytosol] + H2O [cytosol] => 7-palmitoleic acid [extracellular] + ADP [cytosol] + H+ [cytosol] + Pi [cytosol] | several | - | - | -
transport of 8,11-eicosadienoic acid (extracellular to cytosol) | 8,11-eicosadienoic acid [extracellular] => 8,11-eicosadienoic acid [cytosol] | several | - | SLC27A6 or FABP3 or SLC27A1 or CD36 or SLC27A3 or FABP2 or FABP1 or FABP7 or FABP5 or SLC27A4 or FABP6 or FABP4 or FABP12 or FABP9 | -
transport of 8,11-eicosadienoic acid (cytosol to extracellular) | 8,11-eicosadienoic acid [cytosol] + ATP [cytosol] + H2O [cytosol] => 8,11-eicosadienoic acid [extracellular] + ADP [cytosol] + H+ [cytosol] + Pi [cytosol] | several | - | ABCA1 | -
transport of 9-eicosenoic acid (extracellular to cytosol) | 9-eicosenoic acid [extracellular] => 9-eicosenoic acid [cytosol] | several | - | SLC27A6 or FABP3 or SLC27A1 or CD36 or SLC27A3 or FABP2 or FABP1 or FABP7 or FABP5 or SLC27A4 or FABP6 or FABP4 or FABP12 or FABP9 | -
transport of 9-eicosenoic acid (cytosol to extracellular) | 9-eicosenoic acid [cytosol] + ATP [cytosol] + H2O [cytosol] => 9-eicosenoic acid [extracellular] + ADP [cytosol] + H+ [cytosol] + Pi [cytosol] | several | - | ABCA1 | -
transport of 9-heptadecylenic acid (extracellular to cytosol) | 9-heptadecylenic acid [extracellular] => 9-heptadecylenic acid [cytosol] | several | - | SLC27A6 or FABP3 or SLC27A1 or CD36 or SLC27A3 or FABP2 or FABP1 or FABP7 or FABP5 or SLC27A4 or FABP6 or FABP4 or FABP12 or FABP9 | -
transport of 9-heptadecylenic acid (cytosol to extracellular) | 9-heptadecylenic acid [cytosol] + ATP [cytosol] + H2O [cytosol] => 9-heptadecylenic acid [extracellular] + ADP [cytosol] + H+ [cytosol] + Pi [cytosol] | several | - | - | -
transport of adrenic acid (extracellular to cytosol) | adrenic acid [extracellular] => adrenic acid [cytosol] | several | - | SLC27A6 or FABP3 or SLC27A1 or CD36 or SLC27A3 or FABP2 or FABP1 or FABP7 or FABP5 or SLC27A4 or FABP6 or FABP4 or FABP12 or FABP9 | -
transport of adrenic acid (cytosol to extracellular) | adrenic acid [cytosol] + ATP [cytosol] + H2O [cytosol] => ADP [cytosol] + adrenic acid [extracellular] + H+ [cytosol] + Pi [cytosol] | several | - | - | -
transport of adrenic acid (extracellular to cytosol) | adrenic acid [extracellular] + Na+ [extracellular] => adrenic acid [cytosol] + Na+ [cytosol] | several | - | SLC27A6 or SLC27A1 or SLC27A3 or SLC27A4 | -
transport of behenic acid (extracellular to cytosol) | behenic acid [extracellular] => behenic acid [cytosol] | several | - | SLC27A6 or FABP3 or SLC27A1 or CD36 or SLC27A3 or FABP2 or FABP1 or FABP7 or FABP5 or SLC27A4 or FABP6 or FABP4 or FABP12 or FABP9 | -
transport of behenic acid (cytosol to extracellular) | ATP [cytosol] + behenic acid [cytosol] + H2O [cytosol] => ADP [cytosol] + behenic acid [extracellular] + H+ [cytosol] + Pi [cytosol] | several | - | - | -
transport of cerotic acid (extracellular to cytosol) | cerotic acid [extracellular] => cerotic acid [cytosol] | several | - | SLC27A6 or FABP3 or SLC27A1 or CD36 or SLC27A3 or FABP2 or FABP1 or FABP7 or FABP5 or SLC27A4 or FABP6 or FABP4 or FABP12 or FABP9 | -
transport of cerotic acid (cytosol to extracellular) | ATP [cytosol] + cerotic acid [cytosol] + H2O [cytosol] => ADP [cytosol] + cerotic acid [extracellular] + H+ [cytosol] + Pi [cytosol] | several | - | ABCA1 | -
transport of cis-cetoleic acid (extracellular to cytosol) | cis-cetoleic acid [extracellular] => cis-cetoleic acid [cytosol] | several | - | SLC27A6 or FABP3 or SLC27A1 or CD36 or SLC27A3 or FABP2 or FABP1 or FABP7 or FABP5 or SLC27A4 or FABP6 or FABP4 or FABP12 or FABP9 | -
transport of cis-cetoleic acid (cytosol to extracellular) | ATP [cytosol] + cis-cetoleic acid [cytosol] + H2O [cytosol] => ADP [cytosol] + cis-cetoleic acid [extracellular] + H+ [cytosol] + Pi [cytosol] | several | - | ABCA1 | -
transport of cis-erucic acid (extracellular to cytosol) | cis-erucic acid [extracellular] => cis-erucic acid [cytosol] | several | - | SLC27A6 or FABP3 or SLC27A1 or CD36 or SLC27A3 or FABP2 or FABP1 or FABP7 or FABP5 or SLC27A4 or FABP6 or FABP4 or FABP12 or FABP9 | -
transport of cis-erucic acid (cytosol to extracellular) | ATP [cytosol] + cis-erucic acid [cytosol] + H2O [cytosol] => ADP [cytosol] + cis-erucic acid [extracellular] + H+ [cytosol] + Pi [cytosol] | several | - | - | -
transport of cis-gondoic acid (extracellular to cytosol) | cis-gondoic acid [extracellular] => cis-gondoic acid [cytosol] | several | - | SLC27A6 or FABP3 or SLC27A1 or CD36 or SLC27A3 or FABP2 or FABP1 or FABP7 or FABP5 or SLC27A4 or FABP6 or FABP4 or FABP12 or FABP9 | -
transport of cis-gondoic acid (cytosol to extracellular) | ATP [cytosol] + cis-gondoic acid [cytosol] + H2O [cytosol] => ADP [cytosol] + cis-gondoic acid [extracellular] + H+ [cytosol] + Pi [cytosol] | several | - | - | -
Transport of 11-Cis-Eicosenoate, Active | ATP [cytosol] + cis-gondoic acid [extracellular] + H2O [cytosol] => ADP [cytosol] + cis-gondoic acid [cytosol] + H+ [cytosol] + Pi [cytosol] | several | - | SLC27A5 or SLC27A6 or SLC27A1 or SLC27A2 or SLC27A3 or SLC27A4 | 16868315, 17901542, 16357361, 17495600
transport of cis-vaccenic acid (extracellular to cytosol) | cis-vaccenic acid [extracellular] => cis-vaccenic acid [cytosol] | several | - | SLC27A6 or FABP3 or SLC27A1 or CD36 or SLC27A3 or FABP2 or FABP1 or FABP7 or FABP5 or SLC27A4 or FABP6 or FABP4 or FABP12 or FABP9 | -
transport of cis-vaccenic acid (cytosol to extracellular) | ATP [cytosol] + cis-vaccenic acid [cytosol] + H2O [cytosol] => ADP [cytosol] + cis-vaccenic acid [extracellular] + H+ [cytosol] + Pi [cytosol] | several | - | ABCA1 | -
transport of DHA (extracellular to cytosol) | DHA [extracellular] => DHA [cytosol] | several | - | SLC27A6 or FABP3 or SLC27A1 or CD36 or SLC27A3 or FABP2 or FABP1 or FABP7 or FABP5 or SLC27A4 or FABP6 or FABP4 or FABP12 or FABP9 | -
transport of DHA (cytosol to extracellular) | ATP [cytosol] + DHA [cytosol] + H2O [cytosol] => ADP [cytosol] + DHA [extracellular] + H+ [cytosol] + Pi [cytosol] | several | - | ABCA1 | -
transport of DHA (extracellular to cytosol) | DHA [extracellular] + Na+ [extracellular] => DHA [cytosol] + Na+ [cytosol] | several | - | SLC27A6 or SLC27A1 or SLC27A3 or SLC27A4 | -
transport of DPA (extracellular to cytosol) | DPA [extracellular] => DPA [cytosol] | several | - | SLC27A6 or FABP3 or SLC27A1 or CD36 or SLC27A3 or FABP2 or FABP1 or FABP7 or FABP5 or SLC27A4 or FABP6 or FABP4 or FABP12 or FABP9 | -
transport of DPA (cytosol to extracellular) | ATP [cytosol] + DPA [cytosol] + H2O [cytosol] => ADP [cytosol] + DPA [extracellular] + H+ [cytosol] + Pi [cytosol] | several | - | ABCA1 | -
transport of eicosanoate (extracellular to cytosol) | eicosanoate [extracellular] => eicosanoate [cytosol] | several | - | SLC27A6 or FABP3 or SLC27A1 or CD36 or SLC27A3 or FABP2 or FABP1 or FABP7 or FABP5 or SLC27A4 or FABP6 or FABP4 or FABP12 or FABP9 | -
transport of eicosanoate (cytosol to extracellular) | ATP [cytosol] + eicosanoate [cytosol] + H2O [cytosol] => ADP [cytosol] + eicosanoate [extracellular] + H+ [cytosol] + Pi [cytosol] | several | - | - | -
transport of eicosanoate (extracellular to cytosol) | eicosanoate [extracellular] + Na+ [extracellular] => eicosanoate [cytosol] + Na+ [cytosol] | several | - | SLC27A6 or SLC27A1 or SLC27A3 or SLC27A4 | -
Uptake of Arachidate | ATP [cytosol] + CoA [cytosol] + eicosanoate [extracellular] => AMP [cytosol] + eicosanoyl-CoA [cytosol] + PPi [cytosol] | several | 6.2.1.3 | - | 10518211, 20086080, 12856180, 26635907
Fatty Acid Intracellular Transport | eicosanoyl-CoA [cytosol] <=> eicosanoyl-CoA [peroxisome] | several | - | - | -
transport of elaidate (extracellular to cytosol) | elaidate [extracellular] => elaidate [cytosol] | several | - | SLC27A6 or FABP3 or SLC27A1 or CD36 or SLC27A3 or FABP2 or FABP1 or FABP7 or FABP5 or SLC27A4 or FABP6 or FABP4 or FABP12 or FABP9 | 12856180, 12883891, 11023036, 1554704, 18021224, 4553030, 793184, 8725559, 8781017, 12739169
transport of elaidate (cytosol to extracellular) | ATP [cytosol] + elaidate [cytosol] + H2O [cytosol] => ADP [cytosol] + elaidate [extracellular] + H+ [cytosol] + Pi [cytosol] | several | - | - | 16858612
transport of EPA (extracellular to cytosol) | EPA [extracellular] => EPA [cytosol] | several | - | SLC27A6 or FABP3 or SLC27A1 or CD36 or SLC27A3 or FABP2 or FABP1 or FABP7 or FABP5 or SLC27A4 or FABP6 or FABP4 or FABP12 or FABP9 | -
transport of EPA (cytosol to extracellular) | ATP [cytosol] + EPA [cytosol] + H2O [cytosol] => ADP [cytosol] + EPA [extracellular] + H+ [cytosol] + Pi [cytosol] | several | - | ABCA1 | -
transport of EPA (cytosol to peroxisome) | EPA [cytosol] <=> EPA [peroxisome] | several | - | - | -
transport of EPA (cytosol to nucleus) | EPA [cytosol] <=> EPA [nucleus] | several | - | - | -
prostaglandin-endoperoxide synthase (EPA to (18R)-HEPE) | EPA + H+ + NADPH + O2 => (18R)-HEPE + H2O + NADP+ | cytosol | 1.14.99.1 | PTGS2 or PTGS1 | -
Transport (ATP-Dependent) into Extracellular Space | (18R)-HEPE [cytosol] + ATP [cytosol] + H2O [cytosol] => (18R)-HEPE [extracellular] + ADP [cytosol] + H+ [cytosol] + Pi [cytosol] | several | 7.6.2.2 | ABCC1 or ABCC4 | 18353444, 23945567
transport of EPA (cytosol to endoplasmic reticulum) | EPA [cytosol] <=> EPA [endoplasmic reticulum] | several | - | - | -
transport of heneicosanoic acid (extracellular to cytosol) | heneicosanoic acid [extracellular] => heneicosanoic acid [cytosol] | several | - | SLC27A6 or FABP3 or SLC27A1 or CD36 or SLC27A3 or FABP2 or FABP1 or FABP7 or FABP5 or SLC27A4 or FABP6 or FABP4 or FABP12 or FABP9 | -
transport of heneicosanoic acid (cytosol to extracellular) | ATP [cytosol] + H2O [cytosol] + heneicosanoic acid [cytosol] => ADP [cytosol] + H+ [cytosol] + heneicosanoic acid [extracellular] + Pi [cytosol] | several | - | - | -
transport of lauric acid (extracellular to cytosol) | lauric acid [extracellular] => lauric acid [cytosol] | several | - | SLC27A6 or FABP3 or SLC27A1 or CD36 or SLC27A3 or FABP2 or FABP1 or FABP7 or FABP5 or SLC27A4 or FABP6 or FABP4 or FABP12 or FABP9 | 12856180, 12883891, 11023036, 1554704, 18021224, 4553030, 793184, 8725559, 8781017, 12739169
transport of lauric acid (cytosol to extracellular) | ATP [cytosol] + H2O [cytosol] + lauric acid [cytosol] => ADP [cytosol] + H+ [cytosol] + lauric acid [extracellular] + Pi [cytosol] | several | - | NAE1 or AP1G1 or CA5A | 16858612
transport of lignocerate (extracellular to cytosol) | lignocerate [extracellular] => lignocerate [cytosol] | several | - | SLC27A6 or FABP3 or SLC27A1 or CD36 or SLC27A3 or FABP2 or FABP1 or FABP7 or FABP5 or SLC27A4 or FABP6 or FABP4 or FABP12 or FABP9 | 12856180, 12883891, 11023036, 1554704, 18021224, 4553030, 793184, 8725559, 8781017, 12739169
transport of lignocerate (cytosol to extracellular) | ATP [cytosol] + H2O [cytosol] + lignocerate [cytosol] => ADP [cytosol] + H+ [cytosol] + lignocerate [extracellular] + Pi [cytosol] | several | - | - | 16858612
transport of lignocerate (extracellular to cytosol) | lignocerate [extracellular] + Na+ [extracellular] => lignocerate [cytosol] + Na+ [cytosol] | several | - | SLC27A6 or SLC27A3 or SLC27A4 | -
Lignocerate Transport by FATP | ATP [cytosol] + CoA [cytosol] + lignocerate [extracellular] => AMP [cytosol] + PPi [cytosol] + tetracosanoyl-CoA [cytosol] | several | 6.2.1.3 | SLC27A1 or SLC27A2 | -
transport of tetracosanoyl-CoA (cytosol to peroxisome) | tetracosanoyl-CoA [cytosol] <=> tetracosanoyl-CoA [peroxisome] | several | - | ABCD1 | -
ATP-driven transport of tetracosanoyl-CoA (cytosol to peroxisome) | ATP [cytosol] + H2O [cytosol] + tetracosanoyl-CoA [cytosol] => ADP [cytosol] + H+ [cytosol] + Pi [cytosol] + tetracosanoyl-CoA [peroxisome] | several | - | ABCD1 and ABCD2 | 17039367, 11248239, 18854420
transport of linoleate (extracellular to cytosol) | linoleate [extracellular] => linoleate [cytosol] | several | - | SLC27A6 or FABP3 or SLC27A1 or CD36 or SLC27A3 or FABP2 or FABP1 or FABP7 or FABP5 or SLC27A4 or FABP6 or FABP4 or FABP12 or FABP9 | 12883891, 12856180, 11023036, 1554704, 18021224, 4553030, 793184, 8725559, 8781017, 12739169
transport of linoleate (cytosol to extracellular) | ATP [cytosol] + H2O [cytosol] + linoleate [cytosol] => ADP [cytosol] + H+ [cytosol] + linoleate [extracellular] + Pi [cytosol] | several | - | - | 16858612
Uptake of Linoleic Acid | ATP [cytosol] + CoA [cytosol] + linoleate [extracellular] => AMP [cytosol] + linoleoyl-CoA [cytosol] + PPi [cytosol] | several | 6.2.1.3 | SLC27A4 | 10518211, 20086080, 12856180, 26635907
transport of linoleoyl-CoA (cytosol to peroxisome) | ATP [cytosol] + H2O [cytosol] + linoleoyl-CoA [cytosol] => ADP [cytosol] + H+ [cytosol] + linoleoyl-CoA [peroxisome] + Pi [cytosol] | several | - | IDH3G or PDZD4 or ABCD1 or PNCK or SRPK3 or BCAP31 | 18619829
Transport Reaction | linoleoyl-CoA [cytosol] <=> linoleoyl-CoA [endoplasmic reticulum] | several | - | - | 17466261
transport of margaric acid (extracellular to cytosol) | margaric acid [extracellular] => margaric acid [cytosol] | several | - | SLC27A6 or FABP3 or SLC27A1 or CD36 or SLC27A3 or FABP2 or FABP1 or FABP7 or FABP5 or SLC27A4 or FABP6 or FABP4 or FABP12 or FABP9 | -
transport of margaric acid (cytosol to extracellular) | ATP [cytosol] + H2O [cytosol] + margaric acid [cytosol] => ADP [cytosol] + H+ [cytosol] + margaric acid [extracellular] + Pi [cytosol] | several | - | - | -
transport of mead acid (extracellular to cytosol) | mead acid [extracellular] => mead acid [cytosol] | several | - | SLC27A6 or FABP3 or SLC27A1 or CD36 or SLC27A3 or FABP2 or FABP1 or FABP7 or FABP5 or SLC27A4 or FABP6 or FABP4 or FABP12 or FABP9 | -
transport of mead acid (cytosol to extracellular) | ATP [cytosol] + H2O [cytosol] + mead acid [cytosol] => ADP [cytosol] + H+ [cytosol] + mead acid [extracellular] + Pi [cytosol] | several | - | - | -
transport of myristic acid (extracellular to cytosol) | myristic acid [extracellular] => myristic acid [cytosol] | several | - | SLC27A6 or FABP3 or SLC27A1 or CD36 or SLC27A3 or FABP2 or FABP1 or FABP7 or FABP5 or SLC27A4 or FABP6 or FABP4 or FABP12 or FABP9 | 12856180, 12883891, 11023036, 1554704, 18021224, 4553030, 793184, 8725559, 8781017, 12739169
transport of myristic acid (cytosol to extracellular) | ATP [cytosol] + H2O [cytosol] + myristic acid [cytosol] => ADP [cytosol] + H+ [cytosol] + myristic acid [extracellular] + Pi [cytosol] | several | - | - | 16858612
Uptake of Tetradecanoate | ATP [cytosol] + CoA [cytosol] + myristic acid [extracellular] => AMP [cytosol] + myristoyl-CoA [cytosol] + PPi [cytosol] | several | 6.2.1.3 | - | 10518211, 20086080, 12856180, 26635907
SMCFA-blood-pool to butyrate conversion | SMCFA-blood-pool => 0.125 butyrate + 0.125 decanoic acid + 0.125 heptylic acid + 0.125 hexanoic acid + 0.125 nonanoic acid + 0.125 octanoic acid + 0.125 undecylic acid + 0.125 valeric acid | extracellular | - | - | -
transport of decanoic acid (extracellular to cytosol) | decanoic acid [extracellular] <=> decanoic acid [cytosol] | several | - | SLC27A6 or FABP3 or SLC27A1 or CD36 or SLC27A3 or FABP2 or FABP1 or FABP7 or FABP5 or SLC27A4 or FABP6 or FABP4 or FABP12 or FABP9 | 12856180, 12883891, 11023036, 1554704, 18021224, 4553030, 793184, 8725559, 8781017, 12739169
ATP-Binding Cassette (ABC) Tcdb:3.A.1.211.1 | ATP [cytosol] + decanoic acid [cytosol] + H2O [cytosol] => ADP [cytosol] + decanoic acid [extracellular] + H+ [cytosol] + Pi [cytosol] | several | - | ABCA1 | 16858612
transport of heptylic acid (extracellular to cytosol) | heptylic acid [extracellular] <=> heptylic acid [cytosol] | several | - | SLC27A6 or FABP3 or SLC27A1 or CD36 or SLC27A3 or FABP2 or FABP1 or FABP7 or FABP5 or SLC27A4 or FABP6 or FABP4 or FABP12 or FABP9 | -
transport of hexanoic acid (extracellular to cytosol) | hexanoic acid [extracellular] <=> hexanoic acid [cytosol] | several | - | SLC27A6 or FABP3 or SLC27A1 or CD36 or SLC27A3 or FABP2 or FABP1 or FABP7 or FABP5 or SLC27A4 or FABP6 or FABP4 or FABP12 or FABP9 | -
Transport of Hexanoate (N-C6:0), Mitochondrial | hexanoic acid [mitochondria] <=> hexanoic acid [cytosol] | several | - | - | -
Transport of Hexanoate (N-C6:0), Peroxisome | hexanoic acid [peroxisome] <=> hexanoic acid [cytosol] | several | - | - | -
transport of nonanoic acid (extracellular to cytosol) | nonanoic acid [extracellular] <=> nonanoic acid [cytosol] | several | - | SLC27A6 or FABP3 or SLC27A1 or CD36 or SLC27A3 or FABP2 or FABP1 or FABP7 or FABP5 or SLC27A4 or FABP6 or FABP4 or FABP12 or FABP9 | -
transport of octanoic acid (extracellular to cytosol) | octanoic acid [extracellular] <=> octanoic acid [cytosol] | several | - | SLC27A6 or FABP3 or SLC27A1 or CD36 or SLC27A3 or FABP2 or FABP1 or FABP7 or FABP5 or SLC27A4 or FABP6 or FABP4 or FABP12 or FABP9 | -
transport of undecylic acid (extracellular to cytosol) | undecylic acid [extracellular] <=> undecylic acid [cytosol] | several | - | SLC27A6 or FABP3 or SLC27A1 or CD36 or SLC27A3 or FABP2 or FABP1 or FABP7 or FABP5 or SLC27A4 or FABP6 or FABP4 or FABP12 or FABP9 | -
transport of valeric acid (extracellular to cytosol) | valeric acid [extracellular] <=> valeric acid [cytosol] | several | - | FABP3 or SLC27A1 or CD36 or SLC27A3 or FABP2 or FABP1 or FABP7 or FABP5 or SLC27A4 or FABP6 or FABP4 or FABP12 or FABP9 | -
transport of cholesterol-ester pool (extracellular to lysosome) | cholesterol-ester pool [extracellular] => cholesterol-ester pool [lysosome] | several | - | SCARB1 | -
transport of cholesterol-ester pool (lysosome to endoplasmic reticulum) | cholesterol-ester pool [lysosome] => cholesterol-ester pool [endoplasmic reticulum] | several | - | - | -
transport of cholesterol-ester pool (cytosol to endoplasmic reticulum) | cholesterol-ester pool [cytosol] <=> cholesterol-ester pool [endoplasmic reticulum] | several | - | - | -
transport of (3R)-phytanic acid (extracellular to cytosol) | (3R)-phytanic acid [extracellular] <=> (3R)-phytanic acid [cytosol] | several | - | - | -
transport of (3R)-phytanic acid (cytosol to peroxisome) | (3R)-phytanic acid [cytosol] => (3R)-phytanic acid [peroxisome] | several | - | - | -
transport of bile-PC pool (cytosol to extracellular) | ATP [cytosol] + bile-PC pool [cytosol] + H2O [cytosol] => ADP [cytosol] + bile-PC pool [extracellular] + H+ [cytosol] + Pi [cytosol] | several | - | ABCB4 | 12663868, 16622704, 17404808
transport of glucosylceramide pool (cytosol to extracellular) | glucosylceramide pool [cytosol] <=> glucosylceramide pool [extracellular] | several | - | GLTP | -
Endocytosis of Glucosylceramide | ATP [Golgi apparatus] + glucosylceramide pool [extracellular] + H2O [Golgi apparatus] => ADP [Golgi apparatus] + glucosylceramide pool [Golgi apparatus] + H+ [Golgi apparatus] + Pi [Golgi apparatus] | several | - | - | -
transport of glucosylceramide pool (cytosol to Golgi apparatus) | glucosylceramide pool [cytosol] <=> glucosylceramide pool [Golgi apparatus] | several | - | CERT1 | -
Vesicle Transport of Glucosylceramide from Golgi to Extracellular | glucosylceramide pool [Golgi apparatus] => glucosylceramide pool [extracellular] | several | - | - | -
Endocytosis of Glucosylceramide | ATP [lysosome] + glucosylceramide pool [extracellular] + H2O [lysosome] => ADP [lysosome] + glucosylceramide pool [lysosome] + H+ [lysosome] + Pi [lysosome] | several | - | - | -
transport of glucosylceramide pool (cytosol to lysosome) | glucosylceramide pool [cytosol] <=> glucosylceramide pool [lysosome] | several | - | - | -
transport of sphingosine-1-phosphate (cytosol to extracellular) | sphingosine-1-phosphate [cytosol] <=> sphingosine-1-phosphate [extracellular] | several | - | - | -
transport of D-lactate (extracellular to cytosol) | D-lactate [extracellular] + H+ [extracellular] => D-lactate [cytosol] + H+ [cytosol] | several | - | SLC16A8 or SLC16A6 or SLC16A7 or SLC16A3 or SLC16A1 or SLC16A4 or SLC16A5 | -
transport of D-lactate (cytosol to mitochondria) | D-lactate [cytosol] + H+ [cytosol] <=> D-lactate [mitochondria] + H+ [mitochondria] | several | - | SLC16A1 | -
transport of O2- (cytosol to extracellular) | O2- [cytosol] <=> O2- [extracellular] | several | - | - | -
ATP phosphohydrolase | ATP + H2O => ADP + H+ + Pi | cytosol | - | - | -
transport of pyridoxal (cytosol to extracellular) | pyridoxal [cytosol] <=> pyridoxal [extracellular] | several | - | - | 14977409, 4469603
transport of pyridoxal-phosphate (cytosol to extracellular) | pyridoxal-phosphate [cytosol] <=> pyridoxal-phosphate [extracellular] | several | - | - | 14977409
transport of xanthurenate (cytosol to extracellular) | xanthurenate [cytosol] <=> xanthurenate [extracellular] | several | - | - | 18124509, 6027578
transport of methylimidazoleacetic acid (cytosol to extracellular) | methylimidazoleacetic acid [cytosol] <=> methylimidazoleacetic acid [extracellular] | several | - | - | -
transport of adenine (cytosol to extracellular) | adenine [cytosol] <=> adenine [extracellular] | several | - | SLC29A2 | 12838422, 168203, 3728675, 8438778, 12006583, 14747464, 16595656, 17187757, 17279066, 6778226, 7479738, 7419607, 1260500
transport of NH3 (cytosol to extracellular) | NH3 [cytosol] <=> NH3 [extracellular] | several | - | RHAG or RHBG or RHCG | 3888072, 24077989
transport of uracil (cytosol to extracellular) | uracil [cytosol] <=> uracil [extracellular] | several | - | SLC29A2 | 12838422, 168203, 3728675, 8438778, 12006583, 14747464, 16595656, 17187757, 17279066, 6778226, 7479738, 7419607, 1260500
transport of H2O (cytosol to extracellular) | H2O [cytosol] <=> H2O [extracellular] | several | - | AQP6 or SLC5A1 or AQP8 or AQP10 or AQP5 or AQP7 or AQP3 or AQP2 or AQP4 or AQP1 | 3888072, 4684694
transport of O2 (cytosol to extracellular) | O2 [cytosol] <=> O2 [extracellular] | several | - | - | -
transport of Na+ and Pi (extracellular to cytosol) | 3 Na+ [extracellular] + Pi [extracellular] => 3 Na+ [cytosol] + Pi [cytosol] | several | - | SLC17A2 or SLC17A3 or SLC17A1 or SLC34A1 or SLC17A4 or SLC34A2 or SLC20A1 or SLC20A2 | 12750889, 12759754, 12806205, 12811560
transport of Na+ and Pi (extracellular to cytosol) | 2 Na+ [extracellular] + Pi [extracellular] => 2 Na+ [cytosol] + Pi [cytosol] | several | - | SLC20A1 or SLC20A2 or SLC34A3 | -
transport of CO2 (cytosol to extracellular) | CO2 [cytosol] <=> CO2 [extracellular] | several | - | - | 3888072, 911815
transport of acetaldehyde (cytosol to extracellular) | acetaldehyde [cytosol] <=> acetaldehyde [extracellular] | several | - | - | -
transport of urea (cytosol to extracellular) | urea [cytosol] <=> urea [extracellular] | several | - | AQP9 or SLC14A2 or SLC14A1 | 10505683, 10747366, 11546670, 12571750, 12856182, 8514890, 9124577
transport of urea (cytosol to extracellular) | H2O [cytosol] + urea [cytosol] <=> H2O [extracellular] + urea [extracellular] | several | - | SLC14A2 or SLC14A1 | -
transport of nicotinamide (cytosol to extracellular) | nicotinamide [cytosol] <=> nicotinamide [extracellular] | several | - | - | 17928533
transport of thymine (cytosol to extracellular) | thymine [cytosol] <=> thymine [extracellular] | several | - | SLC29A2 | 12838422, 168203, 3728675, 8438778, 12006583, 14747464, 16595656, 17187757, 17279066, 6778226, 7479738, 7419607, 1260500
transport of sarcosine (cytosol to extracellular) | sarcosine [cytosol] <=> sarcosine [extracellular] | several | - | - | 11004451, 4684694, 5096515, 7388024
transport of guanine (cytosol to extracellular) | guanine [cytosol] <=> guanine [extracellular] | several | - | SLC29A2 | 12838422, 168203, 3728675, 8438778, 12006583, 14747464, 16595656, 17187757, 17279066, 6778226, 7479738, 7419607, 1260500
transport of H2S (cytosol to extracellular) | H2S [cytosol] <=> H2S [extracellular] | several | - | - | -
transport of pyridoxine (cytosol to extracellular) | pyridoxine [cytosol] <=> pyridoxine [extracellular] | several | - | - | 14977409
transport of spermidine (cytosol to extracellular) | spermidine [cytosol] <=> spermidine [extracellular] | several | - | SLC22A1 | 1526979
transport of glucosamine (extracellular to cytosol) | glucosamine [extracellular] => glucosamine [cytosol] | several | - | SLC2A1 or SLC2A4 | 12750891
transport of ethanol (cytosol to extracellular) | ethanol [cytosol] <=> ethanol [extracellular] | several | - | - | -
transport of ribitol (cytosol to extracellular) | ribitol [cytosol] <=> ribitol [extracellular] | several | - | - | 15234337
transport of bilirubin (extracellular to cytosol) | bilirubin [extracellular] + Na+ [extracellular] => bilirubin [cytosol] + Na+ [cytosol] | several | - | CP | 11023036, 1554704, 18021224, 4553030, 8725559
transport of NO (cytosol to extracellular) | NO [cytosol] <=> NO [extracellular] | several | - | - | -
transport of pyridoxamine (cytosol to extracellular) | pyridoxamine [cytosol] <=> pyridoxamine [extracellular] | several | - | - | 14977409
transport of methylglyoxal (cytosol to extracellular) | methylglyoxal [cytosol] <=> methylglyoxal [extracellular] | several | - | - | -
transport of D-3-amino-isobutanoate (cytosol to extracellular) | D-3-amino-isobutanoate [cytosol] => D-3-amino-isobutanoate [extracellular] | several | - | - | -
transport of NH4+ (cytosol to extracellular) | NH4+ [cytosol] <=> NH4+ [extracellular] | several | - | RHAG | -
transport of albumin (cytosol to extracellular) | albumin [cytosol] <=> albumin [extracellular] | several | - | - | 15843442, 2396980, 3578517, 9160046
transport of albumin (extracellular to lysosome) | albumin [extracellular] => albumin [lysosome] | several | - | - | 15843442, 2396980, 3578517, 9160046
transport of antichymotrypsin (cytosol to extracellular) | antichymotrypsin [cytosol] <=> antichymotrypsin [extracellular] | several | - | - | -
transport of antichymotrypsin (extracellular to lysosome) | antichymotrypsin [extracellular] => antichymotrypsin [lysosome] | several | - | - | -
transport of antitrypsin (cytosol to extracellular) | antitrypsin [cytosol] <=> antitrypsin [extracellular] | several | - | - | 12023832, 15843442, 2396980, 3578517, 7544533, 9160046
transport of antitrypsin (extracellular to lysosome) | antitrypsin [extracellular] => antitrypsin [lysosome] | several | - | - | 12023832, 15843442, 2396980, 3578517, 7544533, 9160046
transport of apoA1 (cytosol to extracellular) | apoA1 [cytosol] <=> apoA1 [extracellular] | several | - | - | 15976321, 16680030
transport of apoA1 (extracellular to lysosome) | apoA1 [extracellular] => apoA1 [lysosome] | several | - | - | 12006608
transport of fibrinogen (cytosol to extracellular) | fibrinogen [cytosol] <=> fibrinogen [extracellular] | several | - | - | 10766195, 11460506, 18676163, 2695254
transport of fibrinogen (extracellular to lysosome) | fibrinogen [extracellular] => fibrinogen [lysosome] | several | - | - | 10766195, 11460506, 18676163, 2695254
transport of haptoglobin (cytosol to extracellular) | haptoglobin [cytosol] <=> haptoglobin [extracellular] | several | - | - | -
transport of haptoglobin (extracellular to lysosome) | haptoglobin [extracellular] => haptoglobin [lysosome] | several | - | - | -
transport of plasminogen (cytosol to extracellular) | plasminogen [cytosol] <=> plasminogen [extracellular] | several | - | - | -
transport of plasminogen (extracellular to lysosome) | plasminogen [extracellular] => plasminogen [lysosome] | several | - | - | -
transport of prothrombin (cytosol to extracellular) | prothrombin [cytosol] <=> prothrombin [extracellular] | several | - | - | -
transport of prothrombin (extracellular to lysosome) | prothrombin [extracellular] => prothrombin [lysosome] | several | - | - | -
transport of [apotransferin] (cytosol to extracellular) | [apotransferin] [cytosol] <=> [apotransferin] [extracellular] | several | - | - | -
transport of [apotransferin] (extracellular to lysosome) | [apotransferin] [extracellular] => [apotransferin] [lysosome] | several | - | - | -
transport of LPL (cytosol to extracellular) | LPL [cytosol] <=> LPL [extracellular] | several | - | - | -
transport of HDL remnant (extracellular to lysosome) | HDL remnant [extracellular] => HDL remnant [lysosome] | several | - | - | -
transport of HDL (endoplasmic reticulum to extracellular) | HDL [endoplasmic reticulum] => HDL [extracellular] | several | - | - | -
transport of LDL remnant (extracellular to lysosome) | LDL remnant [extracellular] => LDL remnant [lysosome] | several | - | - | -
transport of LDL (endoplasmic reticulum to extracellular) | LDL [endoplasmic reticulum] => LDL [extracellular] | several | - | - | -
transport of chylomicron remnant (extracellular to lysosome) | chylomicron remnant [extracellular] => chylomicron remnant [lysosome] | several | - | LDLR | -
transport of methanol (cytosol to extracellular) | methanol [cytosol] <=> methanol [extracellular] | several | - | - | -
transport of ATP (cytosol to extracellular) | ATP [cytosol] <=> ATP [extracellular] | several | - | - | 10913128, 11147574, 11557556, 12269403, 14613890, 15210701, 15958381, 17124168, 179827, 18697206, 3031070, 3244197, 9305892
transport of K+ (extracellular to cytosol) and Na+ (cytosol to extracellular) | ATP [cytosol] + H2O [cytosol] + 2 K+ [extracellular] + 3 Na+ [cytosol] => ADP [cytosol] + H+ [cytosol] + 2 K+ [cytosol] + 3 Na+ [extracellular] + Pi [cytosol] | several | - | (ATP1B4 and FXYD2 and ATP1A1) or (ATP1A2 and ATP1B2 and FXYD2) or (ATP1A2 and ATP1B3 and FXYD2) or (ATP1B4 and ATP1A3 and FXYD2) or (ATP1A3 and FXYD2 and ATP1B1) or (ATP1A3 and ATP1B2 and FXYD2) or (ATP1B3 and ATP1A3 and FXYD2) or (ATP1B4 and ATP1A4 and FXYD2) or (ATP1A4 and FXYD2 and ATP1B1) or (ATP1B2 and ATP1A4 and FXYD2) or (ATP1B3 and ATP1A4 and FXYD2) or (FXYD2 and ATP1B1 and ATP1A1) or (ATP1B2 and FXYD2 and ATP1A1) or (ATP1B3 and FXYD2 and ATP1A1) or (ATP1A2 and ATP1B4 and FXYD2) or (ATP1A2 and FXYD2 and ATP1B1) or (ATP12A and ATP4B) | 2835623, 6258180
transport of H+ (cytosol to extracellular) and Na+ (extracellular to cytosol) | H+ [cytosol] + Na+ [extracellular] => H+ [extracellular] + Na+ [cytosol] | several | - | SLC9A3 or SLC9A1 or SLC9A2 or SLC9A5 or SLC9A4 or SLC9A9 | -
transport of K+ (cytosol to extracellular) | K+ [cytosol] => K+ [extracellular] | several | - | (ABCC8 and KCNJ8) or (ABCC9 and KCNJ8) or (ABCC8 and KCNJ11) or (ABCC9 and KCNJ11) | -
transport of taurolithocholate (extracellular to cytosol) | 2 Na+ [extracellular] + taurolithocholate [extracellular] => 2 Na+ [cytosol] + taurolithocholate [cytosol] | several | - | SLC10A1 or SLC10A2 | 11076396, 11819755, 17404808, 6384004
Transprot of Taurolithocholate, Peroxisomal | taurolithocholate [cytosol] <=> taurolithocholate [peroxisome] | several | - | - | -
transport of glycolithocholate (extracellular to cytosol) | glycolithocholate [extracellular] + 2 Na+ [extracellular] => glycolithocholate [cytosol] + 2 Na+ [cytosol] | several | - | SLC10A1 or SLC10A2 | 11076396, 11819755, 17404808, 6384004
transport of tauroursodeoxycholate (extracellular to cytosol) | 2 Na+ [extracellular] + tauroursodeoxycholate [extracellular] => 2 Na+ [cytosol] + tauroursodeoxycholate [cytosol] | several | - | SLC10A1 or SLC10A2 | 11076396, 11819755, 17404808, 6384004
transport of glycoursodeoxycholate (extracellular to cytosol) | glycoursodeoxycholate [extracellular] + 2 Na+ [extracellular] => glycoursodeoxycholate [cytosol] + 2 Na+ [cytosol] | several | - | SLC10A1 or SLC10A2 | 11076396, 11819755, 17404808, 6384004
transport of bilirubin (extracellular to cytosol) | bilirubin [extracellular] => bilirubin [cytosol] | several | - | - | 12883891, 12856180, 11023036, 1554704, 18021224, 4553030, 793184, 8725559, 8781017, 12739169
transport of GSH (cytosol to extracellular) | ATP [cytosol] + GSH [cytosol] + H2O [cytosol] => ADP [cytosol] + GSH [extracellular] + H+ [cytosol] + Pi [cytosol] | several | - | ABCC5 | -
ATP-driven transport of glutathionyl-leukotriene C4 (cytosol to extracellular) | ATP [cytosol] + glutathionyl-leukotriene C4 [cytosol] + H2O [cytosol] => ADP [cytosol] + glutathionyl-leukotriene C4 [extracellular] + H+ [cytosol] + Pi [cytosol] | several | - | ABCC5 | -
ATP-driven transport of S-glutathionyl-2-4-dinitrobenzene (cytosol to extracellular) | ATP [cytosol] + H2O [cytosol] + S-glutathionyl-2-4-dinitrobenzene [cytosol] => ADP [cytosol] + H+ [cytosol] + Pi [cytosol] + S-glutathionyl-2-4-dinitrobenzene [extracellular] | several | - | ABCC5 | -
ATP-driven transport of S-glutathionyl-ethacrynic acid (cytosol to extracellular) | ATP [cytosol] + H2O [cytosol] + S-glutathionyl-ethacrynic acid [cytosol] => ADP [cytosol] + H+ [cytosol] + Pi [cytosol] + S-glutathionyl-ethacrynic acid [extracellular] | several | - | ABCC5 | -
transport of citrate (extracellular to cytosol) | citrate [extracellular] + H+ [extracellular] => citrate [cytosol] + H+ [cytosol] | several | - | - | -

Subsystem: Transport reactions